yhjY, autotransporter beta-domain protein (Escherichia coli K-12)
============================================================

Lipid-related gene in the LIPID MAPS Proteome Database (LMP007617). Gene ID 948073. UniProt P37663.

Synonyms: ECK3535; JW5659
Summary: Predicted 30 aa signal peptide is consistent with an observed precursor cleavage, blocked by azide. [More information is available at EcoGene: EG12269].
Similarity: Contains 1 autotransporter (TC 1.B.12) domain. {ECO:0000255 PROSITE-ProRule:PRU00556}.
BioCyc pathways: triacylglycerol degradation
GO component: outer membrane (IEA)
Domains: Auto_transptbeta; Autotranspt_YhjY_prd; OM_autotransptr_brl